Mechanism of PMN recruitment and PMN transmigration
Mucosal Inflammatory Response to Salmonella typhimurium Infection. Samir Patel, et al. Front Immunol. 2014;5:311. PMC4082011, Figure 2

Mechanism of PMN recruitment and PMN transmigration. S. typhimurium utilizes its T3SS to secrete effector proteins into epithelial cells to activate inflammatory signaling pathways. In particular, the activation of Rho-GTPases by SopE, SopE2, and SopB result in the induction of mitogen-activated protein kinase (MAPK) pathways. The stimulated pathways include ERK, JNK, and p38, resulting in the terminal activation of major inflammatory regulator NF-κB. Activation of NF-κB results in the basolateral secretion of IL-8 producing a chemoattractant gradient that recruits neutrophils to the subepithelial region from the underlying microvasculature. Th17 cells are also present in the subepithelial region, and function to recruit and activate neutrophils in the subepithelium. PMN transmigration is facilitated by another chemattractant HXA3. HXA3 is a bioactive eicosanoid that is synthesized from arachidonic acid via the 12/15-lipoxygenase pathway in epithelial cells. It is secreted into the lumen via the action of an ATP-binding cassette transporter called MRP2. S. typhimurium effector protein SipA stimulates the recruitment of PKC-α to the apical membrane, which in addition to the ERM protein ezrin, modulate the localization of MRP2 to the apical membrane, thereby allowing secretion of HXA3 into the lumen and production of the chemoattractant gradient that induces PMN transmigration.

Text mining of the figure suggests these Homo sapiens genes: MAPK1, CXCL8, REL, PRKCA, NFKB2, MAPK3, MAPK8, MAPK13, MAPK11, MAPK10, RELA, RELB, MAPK14, MAPK9, NFKB1, MAPK12
